A KEGG ortholog group

## Pathways
O-Antigen repeat unit biosynthesis (map00542)

## Functional classification
KEGG Orthology (KO) > Brite Hierarchies > Protein families: metabolism > Lipopolysaccharide biosynthesis proteins
Lipopolysaccharide biosynthesis proteins > O-antigen repeat unit

The ortholog described above: O145-antigen biosynthesis Neu5Ac transferase
KEGG ortholog K23191
Symbol: wbuW

## References
Feng L et al. Structural and genetic characterization of enterohemorrhagic Escherichia coli O145 O antigen and development of an O145 serogroup-specific PCR assay. J Bacteriol 187:758-64 (2005) doi:10.1128/JB.187.2.758-764.2005
